N(7)-methylguanine-tRNA biosynthesis in Xanthomonas campestris pv. campestris (strain ATCC 33913 / DSM 3586 / NCPPB 528 / LMG 568 / P 25)

Class: tRNA modification

Member: tRNA (guanine-N(7)-)-methyltransferase, gene trmB (XCC3151), UniProt Q8P631, EC 2.1.1.33
  guanosine(46) in tRNA + S-adenosyl-L-methionine = N(7)-methylguanosine(46) in tRNA + S-adenosyl-L-homocysteine [RHEA:42708]
  Function: Catalyzes the formation of N(7)-methylguanine at position 46 (m7G46) in tRNA.
  Evidence for the pathway: by sequence model
